# Alpha-1,2-glucosyltransferases
Organism: Homo sapiens
Source: HGNC, mainclass

Members (2):
ALG10, ALG10B